Organism: Homo sapiens

Regulation collected from pathway and interaction resources:
Signalling regulators without a cited paper, each activates [this gene product]: MARK2 [Wang]
AR (Androgen receptor) regulates transcription of [this gene product] [HTRIdb; PMID 20610535]
E2F4 (Transcription factor E2F4) regulates transcription of [this gene product] [HTRIdb; PMID 17531812]

Intercellular roles and location: intracellular

Target: ZNF565
Identifier: Q8N9K5
Protein name: Zinc finger protein 565